MGA (MAX gene associated)
Signalling relations curated in SPIKE. Organism: Homo sapiens.

Interacts with: MAX (Y2H) [PMID 20936779]; CBX3 (Y2H) [PMID 20936779]; SMAD1 (Y2H) [PMID 15231748]